hsa-miR-196a-3p
Mus musculus, miRTarBase

Content: experimentally tested microRNA to target interactions; genes are those of the organism named

Weak evidence from HITS-CLIP聽, PMID 24038734 (2):
- Cd59a (CD59a antigen)
- Rapgefl1 (Rap guanine nucleotide exchange factor (GEF)-like 1)
